IL20: innate immunity interactions
Curated in InnateDB. Organism: Homo sapiens.

Complex of 3 interactors (physical association). saturation binding, fibroblast, kidney cell line, PMID 11163236
Complex of 3 interactors (physical interaction). x-ray crystallography, PMID 22232181
IL20RB interacts with IL20 (physical association). molecular sieving, PMID 14580208